xanthurenic acid
Homo sapiens, Comparative Toxicogenomics Database, MeSH C028330

Interactions in context:
- xanthurenic acid binds to and results in increased activity of AHR protein (PMID 20106948)
